A KEGG ortholog group

Reactions catalysed
Cholesterol ester + H2O <=> Cholesterol + Fatty acid (R01462)

Pathways
Steroid biosynthesis (map00100)
Lysosome (map04142)
Efferocytosis (map04148)
map04900 (map04900)
Cholesterol metabolism (map04979)

Diseases
Lysosomal acid lipase deficiency (H00148)

Functional classification
Enzymes > 3. Hydrolases > 3.1  Acting on ester bonds > 3.1.1  Carboxylic-ester hydrolases > 3.1.1.13  sterol esterase

Name of this ortholog: lysosomal acid lipase/cholesteryl ester hydrolase
KEGG ortholog K01052
Symbol: LIPA
EC: 3.1.1.13

Genes in model organisms
Homo sapiens (human): LIPA
Mus musculus (house mouse): Lipa
Drosophila melanogaster (fruit fly): 2R:complement(24202091..>24208203) CG11406, CG18301, Lip4, Lip3
Caenorhabditis elegans (nematode): lipl-1, lipl-5
Saccharomyces cerevisiae (budding yeast): TGL1
Arabidopsis thaliana (thale cress): LIP1
Rattus norvegicus (rat): Lipa
Danio rerio (zebrafish): lipf
Schizosaccharomyces pombe (fission yeast): SPOM_SPCC1672.09
Oryza sativa japonica (Japanese rice): 107275667, 4346120, 4346369

Cross-references
GO: 0004771

References
Ameis D et al. Purification, characterization and molecular cloning of human hepatic lysosomal acid lipase. Eur J Biochem 219:905-14 (1994) PMID:8112342
